Caption: The HGF/Met pathway. The hepatocyte growth factor (HGF) is mainly produced and secreted by the tumor-associated fibroblast (TAF) as an inactive precursor pro-HGF (Step 1; ref. ). Cleavage of pro-HGF to active HGF is facilitated, among others, by the membrane-anchored enzyme matriptase on the cancer cell surface (Step 2; ref. ). HGF binding to Met results in a dimerization of two Met receptor molecules (). Upon dimerization, activation of both receptors is promoted by transphosphorylation at several binding sites (Y1230, Y1234, Y1235; refs. , ). Further tyrosine residues on the C-terminal end (Y1349, Y1356) become phosphorylated, serving as docking sites for downstream adaptor molecules, such as Grb2-associated binding protein 1 (GAB1; Step 4; ref. ). Importantly, Gab1 as major adaptor molecule for downstream of HGF/Met signaling can bind to Met indirectly via Grb2 (). Common HGF/Met downstream signaling is mediated by PI3K/Akt/mTOR, Ras/Raf (MAPK signaling pathway) and STAT3 (Step 5; ref. ). Activation of these downstream pathways drive transcriptomic changes (Step 6), that mediate a plethora of cancer cell phenotypes (Step 7; refs. , , , ). The mechanism by which cancer cells engage TAFs to produce pro-HGF is not fully understood (Step 8).
Paper: HGF/Met Signaling in Head and Neck Cancer: Impact on the Tumor Microenvironment. Stefan Hartmann, et al. Clin Cancer Res. 2016 Aug 15;22(16):4005-4013. PMC6820346, F1
Pathway figure: HGF/Met pathway
